Pathway figure: DNA Damage Tolerance: When It’s OK to Make Mistakes
Paper: DNA Damage Tolerance: When It’s OK to Make Mistakes. Debbie J. Chang, et al. Nat Chem Biol. ;5(2):82-90. PMC2663399, Figure 5
Automatic matches of the figure's words to Homo sapiens gene names (unchecked): PCNA, RAD18, ATR, ATRIP

Caption: Primed ssDNA accumulates at stalled replication forks when a polymerase stalls. In apparently independent processes, the resulting structure supports assembly of the proteins required for PCNA ubiquitination (Rad6 and Rad18) as well as the proteins required for activation of the ATR-dependent checkpoint pathway. For simplicity, only a few checkpoint proteins are depicted here: the 911 checkpoint clamp and the ATR-ATRIP heterodimer. Proper assembly of these proteins leads to phosphorylation of the downstream effector kinase Chk1 and cell cycle arrest. Shown are the presumed effects of stalling the leading (left) and lagging (right) strand polymerases. On the leading strand, ssDNA accumulates upon functional uncoupling of MCM helicase and replicative DNA polymerase activities, and in this case, the 5′-primer end thought to be required for checkpoint activation could be provided by the adjacent origin, or possibly replication restart. Note how a single stalled fork (i.e. gap) can be detected simultaneously by the two PCNA and 911 clamps.
